hydroxysqualene dehydroxylase
EC 1.17.8.1
Class: Oxidoreductases > Acting on CH or CH2 groups > With a flavin as acceptor
Systematic name: squalene:FAD oxidoreductase (hydroxylating)
Also called: hpnE (gene name)

## Reaction
* squalene + FAD + H2O = hydroxysqualene + FADH2

## Reactions in KEGG
* Squalene + FAD + H2O <=> Hydroxysqualene + FADH2 (R11401)

## Substrates
* squalene; FAD; H2O

## Products
* hydroxysqualene; FADH2

## Comment
* This enzyme, isolated from the bacteria Rhodopseudomonas palustris and Zymomonas mobilis, participates, along with EC 2.5.1.103, presqualene diphosphate synthase, and EC 4.2.3.156, hydroxysqualene synthase, in the conversion of all-trans-farnesyl diphosphate to squalene. Eukaryotes achieve the same goal in a single step, catalysed by EC 2.5.1.21, squalene synthase.

## Orthologs
* hydroxysqualene dehydroxylase (hpnE, K21677)

## History
* EC 1.17.8.1 created 2016

## References
* Pan JJ et al. Biosynthesis of Squalene from Farnesyl Diphosphate in Bacteria: Three Steps Catalyzed by Three Enzymes. ACS Cent Sci 1:77-82 (2015) PMID:26258173
